MNXR168924: reaction in the MetaNetX namespace

Reaction: GTP (MNXM1103553) + (R)-lipoate (MNXM1371179) + H(+) (MNXM1) = diphosphate (MNXM11) + (R)-lipoyl-GMP (MNXM146721)
Mass and charge balanced.
Compounds:
- GTP (MNXM1103553; chebi:37565), C10H12N5O14P3, charge -4, SMILES NC1=NC2=C(N=CN2[C@@H]2O[C@H](COP(=O)([O-])OP(=O)([O-])OP(=O)([O-])[O-])[C@@H](O)[C@H]2O)C(=O)N1
- (R)-lipoate (MNXM1371179; chebi:83088), C8H13O2S2, charge -1, SMILES O=C([O-])CCCC[C@@H]1CCSS1
- H(+) (MNXM1; mnx:PROTON), H, charge 1, SMILES [H+]
- diphosphate (MNXM11; chebi:33019), HO7P2, charge -3, SMILES [H]OP(=O)([O-])OP(=O)([O-])[O-]
- (R)-lipoyl-GMP (MNXM146721; chebi:86460), C18H25N5O9PS2, charge -1, SMILES NC1=NC2=C(N=CN2[C@@H]2O[C@H](COP(=O)([O-])OC(=O)CCCC[C@@H]3CCSS3)[C@@H](O)[C@H]2O)C(=O)N1

The same reaction in each source database:
- Rhea 46700: (R)-lipoate + GTP + H(+) = (R)-lipoyl-GMP + diphosphate
